Relations of Homo sapiens CIMIP2A in Comparative Toxicogenomics Database, through Pathway Commons

CIMIP2A is affected by BKM120 [PMID 36139627]; Licochalcone B [PMID 33647349]; N-Nitrosopyrrolidine [PMID 32234424]; Resveratrol [PMID 23557933]; aristolochic acid A [PMID 33212167]; benzo[a]pyrene [PMID 27901495, 32234424]; leflunomide [PMID 28988120]; sodium arsenite [PMID 29301061, 34032870]; sotorasib [PMID 36139627]; trametinib [PMID 36139627].